Curated chemical-gene interactions, Comparative Toxicogenomics Database
Organism: Mus musculus

The compound results in increased expression of mRNA:
- Clu, Cp, Fga, Fgg, Havcr1, Krt19, Lcn2, Spp1, Timp1 (PMID 22863853)

Compound: Natamycin (MeSH D010866)
